beta-geranylfarnesene synthase
Rhea reaction RHEA:54508

Enzyme classification: EC 4.2.3.188, beta-geranylfarnesene synthase
Equation: all-trans-heptaprenyl diphosphate = beta-heptaprene + diphosphate
Left side:
- all-trans-heptaprenyl diphosphate [all-trans-heptaprenyl diphosphate(3−)]: CHEBI:58206; formula C35H57O7P2, charge -3; SMILES CC(C)=CCC/C(C)=C/CC/C(C)=C/CC/C(C)=C/CC/C(C)=C/CC/C(C)=C/CC/C(C)=C/COP(=O)([O-])OP(=O)([O-])[O-]
Right side:
- beta-heptaprene [β-heptaprene]: CHEBI:138228; formula C35H56, charge 0; SMILES C=CC(=C)CC/C=C(\C)CC/C=C(\C)CC/C=C(\C)CC/C=C(\C)CC/C=C(\C)CCC=C(C)C
- diphosphate [diphosphate(3−)]: CHEBI:33019; formula HO7P2, charge -3; SMILES O=P([O-])([O-])OP(=O)([O-])O
Reaction SMILES (left to right): CC(C)=CCC/C(C)=C/CC/C(C)=C/CC/C(C)=C/CC/C(C)=C/CC/C(C)=C/CC/C(C)=C/COP(=O)([O-])OP(=O)([O-])[O-]>>C=CC(=C)CC/C=C(\C)CC/C=C(\C)CC/C=C(\C)CC/C=C(\C)CC/C=C(\C)CCC=C(C)C.O=P([O-])([O-])OP(=O)([O-])O
Status: approved, chemically balanced.
Cross-references: MetaCyc RXN-18980

Enzymes curated in Swiss-Prot (1 proteins, 1 organisms):
- Shouchella clausii (Alkalihalobacillus clausii): bcl-ts, Trifunctional sesterterpene/triterpene/sesquarterpene synthase (M5AW86; experimental; PMID:25882275)

Literature: PMID:25882275, PMID:23554321
